MNXR160448: Omega-3 desaturase (16:1(9Z)/18:4(6Z,9Z,12Z,15Z))(PC sn-2)

Reaction: Phosphatidylcholine(16:1(9Z)/18:3(6Z,9Z,12Z)) + 2 NADH + 2 Ferricytochrome b5 + O2 = Phosphatidylcholine(16:1(9Z)/18:4(6Z,9Z,12Z,15Z)) + 2 Ferrocytochrome b5 + 2 NAD(+) + 2 H2O
Not balanced or not checked.
Compounds:
- Phosphatidylcholine(16:1(9Z)/18:3(6Z,9Z,12Z)) (MNXM1093739; biggM:pc1619Z183n6)
- NADH (MNXM10; chebi:57945), C21H27N7O14P2, charge -2, SMILES NC(=O)C1=CN([C@@H]2O[C@H](COP(=O)([O-])OP(=O)([O-])OC[C@H]3O[C@@H](N4C=NC5=C4N=CN=C5N)[C@H](O)[C@@H]3O)[C@@H](O)[C@H]2O)C=CC1
- Ferricytochrome b5 (MNXM726596; biggM:ficytb5)
- O2 (MNXM735438; chebi:15379), O2, charge 0, SMILES O=O
- Phosphatidylcholine(16:1(9Z)/18:4(6Z,9Z,12Z,15Z)) (MNXM1093740; biggM:pc1619Z184n3)
- Ferrocytochrome b5 (MNXM726614; biggM:focytb5)
- NAD(+) (MNXM8; chebi:57540), C21H26N7O14P2, charge -1, SMILES NC(=O)C1=CC=C[N+]([C@@H]2O[C@H](COP(=O)([O-])OP(=O)([O-])OC[C@H]3O[C@@H](N4C=NC5=C4N=CN=C5N)[C@H](O)[C@@H]3O)[C@@H](O)[C@H]2O)=C1
- H2O (WATER; mnx:WATER), H2O, charge 0, SMILES [H]O[H]

The same reaction in each source database:
- BiGG PCW3DS_HDE_STA_sn2_c (Omega-3 desaturase (16:1(9Z)/18:4(6Z,9Z,12Z,15Z))(PC sn-2)): 2 H2O H2O + 2 Nicotinamide adenine dinucleotide + 2 Ferrocytochrome b5 + Phosphatidylcholine(16:1(9Z)/18:4(6Z,9Z,12Z,15Z)) = 2 Nicotinamide adenine dinucleotide - reduced + O2 O2 + 2 Ferricytochrome b5 + Phosphatidylcholine(16:1(9Z)/18:3(6Z,9Z,12Z))
